Heme B biosynthetic process, including ammonium detoxification by GLUL (Human).
Organism: Homo sapiens
Type: Gene Ontology causal activity model
Gene products: ALAD, ALAS2, CPOX, FECH, GLUL, HMBS, PPOX, UROD, UROS

Activities:
1. 5-aminolevulinate synthase activity, enabled by ALAS2 [PMID 14643893, PMID 32499479]
   succinyl-CoA(5-) + glycine zwitterion => 5-ammoniolevulinate [PMID 14643893, PMID 32499479]
   occurs in: mitochondrial inner membrane [PMID 14643893]
   part of: heme B biosynthetic process [PMID 2050125]
2. porphobilinogen synthase activity, enabled by ALAD [PMID 11032836]
   5-ammoniolevulinate => porphobilinogen(1-) [PMID 11032836]
   occurs in: cytosol [GO_REF:0000024]
   part of: heme B biosynthetic process [PMID 11032836]
3. hydroxymethylbilane synthase activity, enabled by HMBS [PMID 18004775, PMID 18936296]
   porphobilinogen(1-) => preuroporphyrinogen(8-) + ammonium [PMID 18004775, PMID 18936296]
   occurs in: cytosol [GO_REF:0000024]
   part of: heme B biosynthetic process [PMID 18004775]
4. glutamine synthetase activity, enabled by GLUL [PMID 30158707]
   ammonium + L-glutamate(1-) => L-glutamine zwitterion [PMID 30158707]
   occurs in: cytosol [PMID 30158707, PMID 36289327]
   part of: intracellular ammonium homeostasis [GO_REF:0000024]
5. uroporphyrinogen-III synthase activity, enabled by UROS [PMID 18004775, PMID 3174619, PMID 3805019]
   preuroporphyrinogen(8-) => uroporphyrinogen III(8-) [PMID 18004775, PMID 3174619, PMID 3805019]
   occurs in: cytosol [GO_REF:0000024]
   part of: heme B biosynthetic process [PMID 18004775]
6. uroporphyrinogen decarboxylase activity, enabled by UROD [PMID 11069625, PMID 11719352, PMID 12071824, PMID 14633982]
   uroporphyrinogen III(8-) => coproporphyrinogen III(4-) [PMID 11069625, PMID 11719352, PMID 12071824, PMID 14633982]
   occurs in: cytosol [GO_REF:0000024]
   part of: heme B biosynthetic process [PMID 11069625]
7. coproporphyrinogen oxidase activity, enabled by CPOX [PMID 7987309]
   coproporphyrinogen III(4-) => protoporphyrinogen(2-) [PMID 7987309]
   occurs in: mitochondrial intermembrane space [GO_REF:0000024]
   part of: heme B biosynthetic process [PMID 7987309]
8. protoporphyrinogen oxidase activity, oxygen as acceptor, enabled by PPOX [PMID 21048046, PMID 7713909]
   protoporphyrinogen(2-) => protoporphyrin(2-) [PMID 21048046, PMID 7713909]
   occurs in: mitochondrial inner membrane [GO_REF:0000024]
   part of: heme B biosynthetic process [PMID 7713909]
9. protoporphyrin ferrochelatase activity, enabled by FECH [PMID 27599036]
   protoporphyrin(2-) => ferroheme b(2-) [PMID 27599036]
   occurs in: mitochondrial inner membrane [GO_REF:0000024]
   part of: heme B biosynthetic process [PMID 27599036]